# hydroxymethylglutaryl-CoA reductase (NADPH)
KEGG ortholog K00021
Symbol: HMGCR
EC: 1.1.1.34

## Reactions catalysed
  (R)-Mevalonate + CoA + 2 NADP+ <=> (S)-3-Hydroxy-3-methylglutaryl-CoA + 2 NADPH + 2 H+ (R02082)

## Pathways
  Terpenoid backbone biosynthesis (map00900)
  Metabolic pathways (map01100)
  Biosynthesis of secondary metabolites (map01110)
  AMPK signaling pathway (map04152)
  Bile secretion (map04976)

## Modules
  C5 isoprenoid biosynthesis, mevalonate pathway (M00095)
  C5 isoprenoid biosynthesis, mevalonate pathway, archaea (M00849)

## Diseases
  Limb-girdle muscular dystrophy (H00593)

## Functional classification
  Enzymes > 1. Oxidoreductases > 1.1  Acting on the CH-OH group of donors > 1.1.1  With NAD+ or NADP+ as acceptor > 1.1.1.34  hydroxymethylglutaryl-CoA reductase (NADPH)

## Genes in model organisms
  Homo sapiens (human): HMGCR
  Mus musculus (house mouse): Hmgcr
  Drosophila melanogaster (fruit fly): Hmgcr
  Caenorhabditis elegans (nematode): hmgr-1
  Saccharomyces cerevisiae (budding yeast): HMG2, HMG1
  Arabidopsis thaliana (thale cress): HMG1, HMG2
  Rattus norvegicus (rat): Hmgcr
  Danio rerio (zebrafish): hmgcrb, hmgcra
  Schizosaccharomyces pombe (fission yeast): hmg1
  Oryza sativa japonica (Japanese rice): HMG3, 4347443, HMG1

## Cross-references
  COG: COG1257
  GO: 0004420

## References
  Luskey KL and Stevens B. Human 3-hydroxy-3-methylglutaryl coenzyme A reductase. Conserved domains responsible for catalytic activity and sterol-regulated degradation. J Biol Chem 260:10271-7 (1985) PMID:2991281
  Lam WL and Doolittle WF. Mevinolin-resistant mutations identify a promoter and the gene for a eukaryote-like 3-hydroxy-3-methylglutaryl-coenzyme A reductase in the archaebacterium Haloferax volcanii. J Biol Chem 267:5829-34 (1992) PMID:1556098
